# NorR regulon

Organism: Shewanella sp MR-7
Source: RegPrecise 3
Regulator type: Transcription factor
Regulation mode: activator (repressor)
Size: 2 genes in 2 operons
Method: comparative genomics reconstruction; positions are relative to the first gene's start codon

Regulated operons:
Operon norB
  Sites: CATTGTGTTATCGACATTC at -203 (score 4); AGCTGTCATAAAGACAATA at -174 (score 5); AGCTGTCATATCGACAACA at -156 (score 5); CAGTATCAAAAAGACAATA at -131 (score 4.7)
  norB (Shewmr7_0883): Nitric-oxide reductase (EC 1.7.99.7), quinol-dependent
Operon norR
  Sites: AGGTGTCGTTTAGGCACCT at -166 (score 3.7); CTGTGTCAATATAACAATC at -58 (score 4.6)
  norR (Shewmr7_0882): anaerobic nitric oxide reductase transcription regulator, Fis family

Biological process: Nitrosative stress response
Effector: Nitric oxide
Regulator family: Fis
Regulator locus tag: Shewmr7_0882
Regulog: NorR - Shewanellaceae
